Pathway figure: Consequences of altered cardiac metabolism on non-energy providing functions
Paper: Metabolism in cardiomyopathy: every substrate matters. Julia Ritterhoff, et al. Cardiovasc Res. 2017 Mar 15;113(4):411-421. PMC5852620, F2

Caption: Consequences of altered cardiac metabolism on non-energy providing functions. The primary role of cardiac metabolism is to provide energy for cardiac contraction. However, altered substrate utilization and metabolic remodelling in the hypertrophied heart can affect various cellular functions beyond energy supply. (A) Glucose metabolism and cardiac growth: After entering the cell, glucose is phosphorylated to glucose-6-phosphate (G6P) before feeding into glycolysis, the hexosamine biosynthesis pathway (HBP) or the pentose phosphate pathway (PPP). In cardiac hypertrophy, increased glucose reliance results in increased flux through all three pathways. Accumulation of G6P has been linked to the activation of the mechanistic target of rapamycin complex 1 (mTORC1) and cell growth. Enhanced flux through the HBP pathway results in increased protein O-GlcNAcylation and modulation of enzyme activity. Intermediates of the PPP have been recognized to act as signalling molecules (Xylulose-5-phosphate) or modulate redox homeostasis (NADPH). Recently, identification of cardiac lactate receptor (GPR81) expression proposes a role of lactate as a signalling molecule. (B) Fatty acid metabolism and cardiotoxicity: Cytosolic free fatty acids are activated by acyl CoA synthetase (ACS) to form fatty acyl-CoAs. Besides entering mitochondria for oxidation, acyl-CoAs can also form ceramides, diacylglycerol (DAG) and triacylglycerol (TAG). Formation of DAG can also occur through phospholipid breakdown which will result in protein kinase C (PKC) activation. DAG as well as ceramide species are increased in the hypertrophied heart and have been associated with lipotoxicity, while redirecting these toxic lipid intermediates into the TAG pool prevents lipotoxicity. TAG can be hydrolyzed by adipose tissue triglyceride lipase (ATGL) and can either enter the fatty acid oxidation pathway or serve as ligand for nuclear receptor activation. Acyl-CoAs have recently been identified to contribute to epigenetic regulation by acting as endogenous histone deacetylase inhibitors. (C) Ketone body metabolism and cellular signalling: Ketone bodies are oxidized in the heart for ATP generation. After entering mitochondria, they rapidly from acetyl-CoA via βOHB dehydrogenase (BDH1), succinyl-CoA:3-oxoacid-CoA transferase (SCOT) and mitochondrial acetyl-CoA acetyltransferase 1 (ACAT1). βOHB can further act as endogenous histone deacetylase inhibitor or as signalling molecule through its G protein coupled receptor (GPR109A/GPR41). (D) Branched-chain amino acids catabolism in cardiomyocyte growth and survival: Catabolism of the branched-chain amino acids (BCAA) feeds into the TCA cycle although their contribution to energy provision is rather minor under normal conditions. The first steps in BCAA catabolism yields branched-chain keto acids (BCKA) through mitochondrial branched-chain aminotransferase (BCATm) reaction. BCKA is processed by a dehydrogenase complex (BCKDH) to form CoA compounds, before further breakdown for TCA cycle. BCKDH is the rate-limiting enzyme in BCAA catabolism, it is activated by dephosphorylation through a mitochondrial-localized 2C-type protein phosphatase (PP2Cm). Accumulation of BCAA results in mitochondrial dysfunction, characterized by loss of mitochondrial membrane potential (ΔΨ) and mitochondrial permeability transition pore (mPTP) opening. BCKA accumulation stimulates ROS formation. Additionally, leucine can directly activate mTORC1 and simulate cell growth.
